# major pilin subunit PapA
KEGG ortholog K12517
Symbol: papA

[Functional classification]
KEGG Orthology (KO) > Brite Hierarchies > Protein families: signaling and cellular processes > Secretion system
Secretion system > Chaperone-usher system > P pilus assembly protein

[References]
Remaut H et al. Fiber formation across the bacterial outer membrane by the chaperone/usher pathway. Cell 133:640-52 (2008) doi:10.1016/j.cell.2008.03.033
